LMO1: innate immunity interactions
Curated in InnateDB. Organism: Homo sapiens.

AES interacts with LMO1 (physical association). two hybrid, PMID 25416956
ERBB2IP physically interacts with LMO1 (physical interaction). peptide array, PMID 15123239; unspecified method, PMID 15123239
LMO1 interacts with GATA3 (physical association). affinity chromatography technology, PMID 9819382; pull down, PMID 9020185
SNTA1 physically interacts with LMO1 (physical interaction). peptide array, PMID 15123239; unspecified method, PMID 15123239